IL2 (Homo sapiens): relations recorded in Comparative Toxicogenomics Database
Gene-to-gene relations here were derived automatically, often by joining two papers through a shared chemical. They need not mean that one gene acts on the other.

IL2 changes the state of AKT1 [PMID 1652056, 7637810, 7982920, 8052307, 8524413, 8617294 and 64 more]; GZMB; IFNG; JUN; MAPK1 [PMID 1330321, 7898932, 7992057, 8223433, 8226933, 8248196 and 69 more]; MAPK3 [PMID 1330321, 7898932, 7992057, 8223433, 8226933, 8248196 and 69 more]; PRF1; RB1 [PMID 12421932]; RBL2; RPS6; STAT5A [PMID 7479881, 7543676, 7568001, 7719937, 7719938, 7777534 and 13 more]; STAT5B [PMID 7479881, 7543676, 7568001, 7719937, 7719938, 7777534 and 13 more].
IL2 controls expression of ABCB1; ATG5; BIN1; CCNA2 [PMID 12421932]; CCND2; CCND3 [PMID 9390691, 10072077]; CCNE1 [PMID 12421932]; CDKN1B; CFTR; GZMB [PMID 16585578, 19446661]; IFNG [PMID 2504877, 7737303, 8700209, 10946290, 11207258, 11786644 and 2 more]; IL2RA [PMID 8206753, 11485747, 16585578]; IL2RB [PMID 8206753]; KLRK1; NCR3; PRF1 [PMID 10544201]; TP53 [PMID 27634759].
IL2 has its expression controlled by CD2; FOXP3 [PMID 16873067, 17377532, 18567616]; IFNA1 [PMID 23962110]; IFNA13 [PMID 23962110]; IFNG [PMID 23962110]; IL10 [PMID 9580644]; IL15; IL4; PLD2 [PMID 18423386]; SOD2 [PMID 22429591].
IL2 has its state changed by ABCB1 [PMID 16321374]; ABCB6 [PMID 21266531, 22429591]; ABCC1 [PMID 16321374, 27297967]; ABCC11 [PMID 16321374, 20718756]; ABCC2 [PMID 15864128, 16321374]; ABCC4 [PMID 16321374, 21483698, 22429591, 28885828]; ABCG2 [PMID 16321374, 17032904, 18829547, 19232821, 21971989, 36094808 and 1 more]; ACO2 [PMID 22429591]; ADIPOQ [PMID 18931039, 22429591]; ADRA1A [PMID 20030735, 21320518]; ADRA1B [PMID 20030735, 21320518]; ADRA1D [PMID 20030735, 21320518]; ADRA2A [PMID 20030735, 21320518]; ADRA2B [PMID 20030735, 21320518]; ADRA2C [PMID 20030735, 21320518]; AGT [PMID 15123525, 16531806, 16940222, 17709902, 18331727, 18550065 and 13 more]; AHR [PMID 17669606, 21753779, 22429591]; AKR1B1 [PMID 22429591]; AKR7A2 [PMID 22001351, 22429591]; AKT1 [PMID 16094411, 21320518]; ALDH1A1 [PMID 12421932, 27793605]; ALDH1A2 [PMID 10862743, 12421932, 12547725, 16166285, 16368932, 16818722 and 4 more]; ALDH1A3 [PMID 12421932, 16207763, 16836633, 17473173, 17526768, 18831967 and 1 more]; APEX1 [PMID 22429591, 23370007]; APP [PMID 19464278, 21706413, 22429591].
IL2 has its state changed by AR [PMID 17325745, 22429591]; ARID5B [PMID 16321374, 24712521]; ATG5 [PMID 22429591, 31926197]; ATP13A2 [PMID 22265822, 22429591]; ATP2B1 [PMID 16452157, 21320518]; ATP2B4 [PMID 16452157, 21320518]; B2M [PMID 21864514, 22429591]; BCL2 [PMID 22429591, 23994555]; BDKRB1 [PMID 21320518]; BDKRB2 [PMID 15363968, 17571167, 18054572, 21320518]; BECN1 [PMID 22429591, 22869613]; BMI1 [PMID 21445297, 22429591]; BRCA1 [PMID 22192953, 22429591]; C5 [PMID 19284563, 19346296, 21320518]; CASP3 [PMID 16945329, 22429591]; CASR [PMID 17041782, 19781536, 21320518, 21562303]; CAT [PMID 15795063, 15855331, 16091123, 16115949, 18818525, 19014919 and 8 more]; CAV3 [PMID 21294223, 21320518]; CCL11 [PMID 10984371, 12797483, 21320518, 22429591]; CCL13 [PMID 10984371, 21320518]; CCL2 [PMID 10984371, 16771778, 21320518]; CCL5 [PMID 10984371, 12797483, 21320518, 22429591]; CCL7 [PMID 10984371, 21320518]; CCR10 [PMID 12055238, 21320518]; CCR4 [PMID 12055238, 21320518].
IL2 has its state changed by CCR8 [PMID 12055238, 21320518]; CCR9 [PMID 12055238, 21320518]; CD247 [PMID 3093070, 8726661, 24792400]; CD28 [PMID 3093070, 8726661, 14607919, 21320518, 22429591, 24792400]; CD3D [PMID 3093070, 8726661, 24792400]; CD3E [PMID 3093070, 8726661, 24792400]; CD3G [PMID 3093070, 8726661, 24792400]; CD40LG [PMID 22295117, 22429591, 27634759]; CHRM1 [PMID 12456425, 21320518]; CHRNA7 [PMID 21051662, 21320518, 21715663]; CHRNB2 [PMID 21320518, 21715663]; CRH [PMID 2831029, 8888355, 20570051, 29777833]; CXCL10 [PMID 21320518, 25833952]; CXCL12 [PMID 10984371, 11872090, 21320518]; CXCL2 [PMID 21320518, 25833952]; CXCL5 [PMID 21320518, 25833952]; CXCL8 [PMID 10984371, 11298490, 15748943, 21320518]; CXCL9 [PMID 12517959, 21320518, 25833952]; CXCR1 [PMID 11298490, 12055238, 21320518]; CXCR2 [PMID 11298490, 21320518, 25833952]; CXCR3 [PMID 12055238, 12517959, 21320518, 25833952]; CXCR4 [PMID 12055238, 21320518]; CXCR5 [PMID 12055238, 21320518]; CYP11B1 [PMID 16054388, 19900470, 22172629, 29777833]; CYP1A1 [PMID 17477947, 17669606, 22429591, 35395335].
IL2 has its state changed by CYP26A1 [PMID 12421932, 18059332]; CYP26B1 [PMID 12421932, 29379198]; CYP27B1 [PMID 3093070, 8726661, 16494812, 21542014, 26704532]; CYP2C19 [PMID 17491020, 30500380]; CYP2C9 [PMID 12401345, 15155557, 24104198, 24246759, 25084468, 29555536 and 3 more]; CYP2D6 [PMID 24246759, 29777833]; CYP2E1 [PMID 10498651, 18845238, 19028543, 21320518, 22222162, 22429591]; CYP3A4 [PMID 17491020, 21566342, 22429591, 24246759, 29777833, 30500380]; CYP3A5 [PMID 22429591, 26302866]; CYSLTR1 [PMID 8014876, 9934474, 10391245, 10462554, 10509933, 11093801 and 6 more]; CYSLTR2 [PMID 11093801, 21320518]; DDAH2 [PMID 22429591, 32135237]; DFFB [PMID 22429591, 31401084]; EDN1 [PMID 19429182, 21320518]; EGF [PMID 11527950, 21320518, 22429591, 35385781]; EGR1 [PMID 12517959, 22429591]; ELANE [PMID 10843967, 11919081, 22429591]; EPO [PMID 12200812, 22429591]; ESR1 [PMID 31689473, 36094808]; ESR2 [PMID 20463317, 22429591]; ESRRG [PMID 21511917, 31912162]; F2 [PMID 2125206, 21320518, 22244921, 25612073]; F2RL1 [PMID 16793902, 17571167, 21320518]; F2RL3 [PMID 16702038, 21320518]; FGF23 [PMID 3093070, 8726661, 15264182, 15917335, 16020653].
IL2 has its state changed by FN1 [PMID 17395008, 22429591]; FTH1 [PMID 18931039, 22429591]; GADD45G [PMID 22429591, 23313378]; GC [PMID 3093070, 6894152, 8726661]; GCLC [PMID 22429591, 32715377, 36094808]; GCLM [PMID 22429591, 32715377]; GLRX3 [PMID 22429591]; GPBAR1 [PMID 21320518, 23022524]; GSTP1 [PMID 24246759, 29777833]; HBB [PMID 22429591, 29255069]; HBEGF [PMID 19193634, 22429591]; HCAR2 [PMID 12421932, 16386710]; HCAR3 [PMID 12421932, 16386710, 19237584, 21320518]; HMOX1 [PMID 12421932, 12690112, 18842672, 19428335, 21660147, 22429591 and 2 more]; HRAS [PMID 22307971, 22429591]; HRH1 [PMID 2419744, 11238657, 19443731, 21320518, 32061592]; HRH4 [PMID 11181941, 17507084, 21320518]; HSD11B1 [PMID 15877012, 16054388, 16751407, 22178014, 23264615, 26859423 and 1 more]; HSPD1 [PMID 20351780, 22429591]; IFNA2 [PMID 9722937]; IFNB1 [PMID 16826196, 22429591]; IFNG [PMID 21320518, 23747339, 26609140]; IGF1 [PMID 20733350, 22429591]; IL18 [PMID 19561311, 22429591]; IL1B [PMID 10802230, 11710721, 12548226, 16582018, 19281832, 19428335 and 6 more].
IL2 has its state changed by IL4 [PMID 22429591, 27634759]; IL5 [PMID 12797483, 22429591]; IL6 [PMID 12690112, 19961840, 20621171, 22429591, 23318726]; ITPR1 [PMID 17241155, 21320518]; KCNN4 [PMID 14985237, 21320518]; KDR [PMID 21320518]; KHK [PMID 19158351, 22429591]; KNG1 [PMID 10535458, 15363968, 18054572, 21320518]; LAT2 [PMID 22429591, 32587277]; LDHA [PMID 20133848, 22429591]; LEP [PMID 11342529, 22429591]; LGALS1 [PMID 20695460, 22429591]; LGALS3 [PMID 22429591, 23994248, 34894372]; MAP2K4 [PMID 16707465, 22429591]; MFN2 [PMID 22429591, 24898700]; MIR497 [PMID 21878650, 22429591]; MPO [PMID 17491020, 26262998]; MT1A [PMID 22995156, 36094808]; MT2A [PMID 16402917, 19433272, 20303360, 21328412, 22429591, 36094808]; MTHFR [PMID 16321374, 24241962]; MYC [PMID 17628013, 20620131, 22429591]; NAMPT [PMID 20133848, 22429591]; NCF1 [PMID 21742780, 22429591]; NCF2 [PMID 22429591, 22532027]; NFE2L1 [PMID 22429591, 33838154].
IL2 has its state changed by NFE2L2 [PMID 21327864, 21753779, 22192953, 22429591, 22546375, 23954465 and 2 more]; NGB [PMID 22429591, 23508993]; NOX1 [PMID 22307971, 22429591]; NOX4 [PMID 22429591, 22433871, 27286880]; NR1I3 [PMID 22429591, 32428594]; NR3C1 [PMID 17716631, 29777833]; NR3C2 [PMID 16566900, 29777833]; NRF1 [PMID 21401886, 22429591]; ODC1 [PMID 21523861, 22429591]; OR1D2 [PMID 21320518, 21454470]; OXT [PMID 16554389, 29777833]; P2RX3 [PMID 12694404, 21320518]; P2RX7 [PMID 21320518]; P2RY1 [PMID 12694404, 21320518]; P2RY2 [PMID 21320518]; P2RY4 [PMID 12694404, 21320518]; PAFAH1B1 [PMID 15001556, 21320518]; PAK1 [PMID 12855698, 22429591]; PDGFA [PMID 22429591]; PDGFB [PMID 11710721, 19576918, 21251946, 21320518, 22429591]; PDGFRB [PMID 22429591, 29857117]; PIK3R1 [PMID 22429591, 28836394]; PINK1 [PMID 20547144, 22429591]; PKD1 [PMID 15001556, 21320518]; PKD2 [PMID 15001556, 21320518].
IL2 has its state changed by PLA2G1B [PMID 15528384, 21320518]; POMC [PMID 2831029, 9881897, 16551645, 21332028, 21396343, 21466837 and 1 more]; PON2 [PMID 16141008, 21320518]; PPARG [PMID 12421932, 22108328, 22429591]; PRDX1 [PMID 22429591, 27517622]; PRDX6 [PMID 21166495, 22429591]; PRKAA1 [PMID 16380484, 17916771, 19442239, 21145922, 22429591]; PRKAA2 [PMID 21145922, 22429591]; PRKCE [PMID 16793902, 21320518]; PRKD1 [PMID 15471852, 21320518]; PRKN [PMID 15198987, 22429591, 31926197]; PRNP [PMID 19697239, 22429591]; PRODH [PMID 16303758, 22429591]; PTGDR2 [PMID 16256979, 21320518]; PTGDS [PMID 12421932, 16386710]; PTGES3 [PMID 22429591, 30204910]; PTGIR [PMID 21320518]; PTGS1 [PMID 12421932, 16386710]; PTH [PMID 3093070, 8726661, 15891005, 16094769, 21320518]; PTK2 [PMID 21652541, 22429591]; PTMA [PMID 19442654, 22429591]; RAC1 [PMID 10973919, 12719791, 16150460, 17950325, 22429591]; RDH10 [PMID 12421932, 16982809]; RNF7 [PMID 17240529, 22429591]; RYR1 [PMID 16372898, 18719443, 19191329, 21320518].
IL2 has its state changed by S100A7 [PMID 18194266, 22429591]; S100B [PMID 16376947, 17103373, 22429591]; SCT [PMID 1220513, 21320518]; SDR16C5 [PMID 12421932, 27793605]; SELENOK [PMID 16962588, 22429591]; SFRP5 [PMID 22429591, 28834606]; SIRT3 [PMID 22429591, 27125970]; SLC11A2 [PMID 12388109, 22562489, 28904291, 36094808]; SLC16A1 [PMID 11024006, 19023563]; SLC19A1 [PMID 16321374, 25078587]; SLC22A6 [PMID 12388633, 15135802, 16098483, 16321374, 27377006, 28890383]; SLC22A7 [PMID 12065749, 15901346, 16321374]; SLC22A8 [PMID 16098483, 16321374, 27377006, 28890383, 35019195]; SLC22A9 [PMID 12388633, 15135802]; SLC29A1 [PMID 9722937, 20185188]; SLC39A14 [PMID 28904291, 36094808]; SLC39A8 [PMID 22345571, 26102734, 34822840, 36094808]; SLC46A1 [PMID 16321374, 21879757]; SLC47A1 [PMID 27871888, 36094808]; SLC47A2 [PMID 27871888, 36094808]; SLCO1A2 [PMID 16321374, 16702441]; SLCO1B1 [PMID 16321374, 24712521]; SMOX [PMID 17491020, 23707493]; SNCA [PMID 15234109, 22429591, 24452053, 27424009]; SOD1 [PMID 22129737, 22429591].
IL2 has its state changed by SOD2 [PMID 11929863, 12031898, 12361705, 14514642, 15683720, 15855331 and 14 more]; SPHK1 [PMID 21320518]; STC1 [PMID 22429591, 25370841]; STIM1 [PMID 18439569, 21320518]; STK17A [PMID 21489989, 22429591]; TBX19 [PMID 16390921, 29777833]; TGFA [PMID 9263032, 11527950, 21320518]; TGFB1 [PMID 11710721, 14732287, 15703175, 16242776, 21251946, 21320518 and 5 more]; THPO [PMID 20523355, 22429591]; TNF [PMID 9176145, 10802230, 10843709, 10973919, 10975995, 11264281 and 24 more]; TNFSF10 [PMID 20971099, 22429591, 23711929]; TP53 [PMID 15059885, 15880691, 22429591, 34822033]; TRAP1 [PMID 16927372, 22429591]; TRPA1 [PMID 17314320, 17684094, 19507004, 21320518]; TRPC1 [PMID 21320518, 24953315]; TRPC6 [PMID 11535132, 14551041, 21320518, 21562303]; TRPM2 [PMID 21320518, 22036725]; TRPM7 [PMID 19515901, 21320518, 32080757, 36094808]; TRPV1 [PMID 11606325, 16597917, 17332266, 17508023, 19602228, 21320518]; TRPV2 [PMID 21320518]; TRPV4 [PMID 18355916, 21320518]; TRPV5 [PMID 21320518, 23747339, 23968883, 36094808]; TRPV6 [PMID 17292493, 19996302, 21146870, 21320518, 23968883, 30170189 and 1 more]; TXN [PMID 17654042, 20812253, 22429591]; TXNRD1 [PMID 22429591, 29416738].
IL2 has its state changed by TYR [PMID 20685355, 22429591]; UCP2 [PMID 12858170, 22429591]; UROD [PMID 21270338, 22429591]; USP39 [PMID 22429591, 34822033]; VDAC1 [PMID 22429591, 32546528]; VDAC2 [PMID 22429591, 32546528]; VEGFA [PMID 12855698, 14551041, 21320518, 22429591, 30524369]; XBP1 [PMID 21138464, 22429591]; XDH [PMID 19158351, 22429591].
IL2 is affected by (+)-catechin [PMID 24763279]; (-)-epigallocatechin 3-gallate [PMID 19761891]; (S)-colchicine [PMID 1553933, 29594315]; 2,2',5,5'-tetrachlorobiphenyl [PMID 21703328]; 2,3,7,8-tetrachlorodibenzodioxine [PMID 16696175, 18684927, 21807014]; 2,4,6-trinitrobenzenesulfonic acid [PMID 11717450, 27783946]; 2-(2-amino-3-methoxyphenyl)chromen-4-one [PMID 20082299, 21075198]; 2-tert-butylhydroquinone [PMID 23945499]; 4'-hydroxydiclofenac [PMID 29777833]; 4-nitroaniline [PMID 29594315]; 5'-S-methyl-5'-thioadenosine [PMID 31712395]; 5-azacytidine [PMID 19394699]; 9-cis-retinoic acid [PMID 12421932, 17118196]; Arsenic [PMID 15116095, 23962110, 24924402, 28823652, 31775542]; Benzethonium [PMID 29594315]; Ca ++ [PMID 21320518]; Calcimycin [PMID 1371491, 23941771]; DDT [PMID 16696175]; Dasatinib [PMID 17962511]; Delta(9)-tetrahydrocannabinol [PMID 12446015]; Dibenzo[a,i]pyrene [PMID 29594315]; EPZ015666 [PMID 31712395]; Eicosapentaenoic Acid [PMID 9415022]; Glutathione ethyl ester [PMID 7632946]; Goe 6976 [PMID 16241859].
IL2 is affected by LY294002 [PMID 15778701]; Manganese [PMID 22561169]; Monocyte locomotion inhibitory factor [PMID 16374615]; N-acetyl-L-cysteine [PMID 22910795]; NORCANTHARIDIN [PMID 21075198]; Nicotine [PMID 15231866]; Nivalenol [PMID 17166736]; PCB138 [PMID 21703328]; Resveratrol [PMID 16154495, 16256029, 22673012]; SB 203580 [PMID 19100307, 21075198]; SB-202190 [PMID 21333516]; SR 144528 [PMID 12446015]; Terfenadine [PMID 12925206]; Tungsten carbide [PMID 18078969]; U0126 [PMID 18423386]; Zinc deficiency [PMID 12389026, 12812920, 16930873, 17162254, 18842795]; acetylsalicylic acid [PMID 15379866]; acrolein [PMID 17491020]; actinomycin D [PMID 29594315]; alclometasone dipropionate [PMID 11407316]; all-trans-retinoic acid [PMID 12421932, 14978018, 16309824, 17118196]; all-trans-retinol [PMID 15506942]; amiodarone [PMID 25073960]; amphotericin B [PMID 29594315]; anthracen-2-amine [PMID 29594315].
IL2 is affected by arotinoid acid [PMID 12421932]; arsenic trichloride [PMID 27714827]; arsenite(3-) [PMID 16085347]; bathocuproine disulfonic acid [PMID 15477007]; benzo[a]pyrene [PMID 16050139, 22316170]; beta-endorphin [PMID 23965172]; betamethasone valerate [PMID 11407316]; bisphenol A [PMID 29777833]; buprenorphine [PMID 23965172]; butan-1-ol [PMID 18423386]; cadmium atom [PMID 36094808]; cadmium dichloride [PMID 15183152]; calcitriol [PMID 1450407, 2525134, 2783896, 3002965, 3013918, 3093070 and 4 more]; calcium ionophore [PMID 21511917]; cannabidiol [PMID 34740670]; chloroquine [PMID 7554381, 29594315]; chlorpromazine [PMID 11014349, 29594315]; chromium(6+) [PMID 19051261]; ciglitazone [PMID 21511917]; cisplatin [PMID 29594315]; citral [PMID 29594315]; cobalt atom [PMID 18078969, 25612073]; cobalt dichloride [PMID 17291400, 29594315]; cocaine [PMID 16766138]; copper(II) nitrate [PMID 27714827].
IL2 is affected by cordycepin [PMID 12398919, 19051361]; cortisol [PMID 1740658, 29594315, 29777833]; coumestrol [PMID 16696175]; crotonaldehyde [PMID 17491020]; curcumin [PMID 19761891]; cyclosporin A [PMID 1371491, 24603311, 29594315]; dapsone [PMID 29594315]; deoxynivalenol [PMID 17166736, 25542652]; dexamethasone [PMID 9580644, 16321374, 20363256, 24603311, 29594315]; dibutyl phthalate [PMID 29594315]; dichloroacetic acid [PMID 26343699]; diclofenac [PMID 29777833]; dieldrin [PMID 31068361]; diethanolamine [PMID 29594315]; digoxin [PMID 29594315]; dimethyl sulfoxide [PMID 29594315]; docosahexaenoic acid [PMID 9415022]; emamectin benzoate [PMID 36269090]; fenitrothion [PMID 12108020]; fentanyl [PMID 23965172]; fluoride salt [PMID 19962721, 28158927]; fluticasone [PMID 10075860]; folic acid [PMID 16611376]; formaldehyde [PMID 18082304, 29594315]; fragrance [PMID 24768652].
IL2 is affected by gamma-linolenic acid [PMID 9415022]; gold monochloride [PMID 27714827]; heroin [PMID 16766138]; histamine [PMID 29594315]; hydrogen peroxide [PMID 29594315]; hydroquinone [PMID 9571986]; imiquimod [PMID 34740670]; indometacin [PMID 15135802]; ionomycin [PMID 8662742, 9439728, 11592964, 12165276, 12812920, 15379866 and 21 more]; isoniazide [PMID 29594315]; isophorone diisocyanate [PMID 29594315]; lead diacetate [PMID 29594315]; lead nitrate [PMID 27714827]; lead(II) chloride [PMID 15183152]; lenalidomide [PMID 16241859]; linoleic acid [PMID 16305726]; lipopolysaccharide [PMID 9722937, 17051331, 17377406, 18437699, 19020770, 20851137 and 8 more]; lithium carbonate [PMID 29594315]; loperamide [PMID 23965172]; mancozeb [PMID 9012323]; medroxyprogesterone acetate [PMID 16236362]; melatonin [PMID 9730580]; mercury dichloride [PMID 22910795, 27714827]; mesalamine [PMID 7815356]; methadone [PMID 23965172].
IL2 is affected by methanol [PMID 20616203]; methotrexate [PMID 16321374, 19100307, 29594315]; methyl isocyanate [PMID 19295137]; methylarsonous acid [PMID 20045430]; methylmercury chloride [PMID 15183152]; microcystin-LR [PMID 15369846, 34740672]; mifepristone [PMID 20363256]; minocycline [PMID 29594315]; mitogen [PMID 16055081]; mitomycin C [PMID 29594315]; morphine [PMID 23965172]; mycophenolic acid [PMID 12193749, 20736080, 29594315]; naloxone [PMID 12421473]; nickel atom [PMID 24768652]; nickel dichloride [PMID 18437699, 21569788]; nickel sulfate [PMID 29594315]; nicotinamide [PMID 29594315]; nitrofurazone [PMID 29594315]; o-anisidine [PMID 28089782]; ochratoxin A [PMID 27193732]; paracetamol [PMID 29594315]; paraquat [PMID 36108500]; pentamidine [PMID 29594315]; peptide [PMID 34051231]; phenethyl caffeate [PMID 16085347].
IL2 is affected by phorbol 13-acetate 12-myristate [PMID 1371491, 7815356, 8662742, 9439728, 9571986, 9925799 and 35 more]; piperazine [PMID 11859000]; piperidine [PMID 11859000]; poly(I:C) [PMID 23618096]; poly(methyl methacrylate) macromolecule [PMID 34245821]; pomalidomide [PMID 16241859]; progesterone [PMID 21768398]; propanil [PMID 14976341]; prostaglandin E2 [PMID 2948675, 2989362, 7514634, 12353920]; pyrazoles [PMID 11592964]; pyrimethamine [PMID 29594315]; pyrrolidine dithiocarbamate [PMID 15477007]; quercetin [PMID 19761891, 19880376]; reactive oxygen species [PMID 22429591]; ribavirin [PMID 9722937, 10190717, 10770762, 29594315]; rimexolone [PMID 20363256]; rottlerin [PMID 16241859]; silibinin [PMID 28914761]; silicon dioxide [PMID 23806026]; silychristin [PMID 28914761]; sirolimus [PMID 1614535, 10373522, 10878284, 15778701, 29594315]; sodium acetate trihydrate [PMID 17615583]; sodium arsenite [PMID 12757736, 12760830, 21281968, 21776218]; sodium bromate [PMID 29594315]; sodium dichromate [PMID 17685462].
IL2 is affected by spironolactone [PMID 17051331]; sulfasalazine [PMID 17051331, 29594315]; syringic acid [PMID 33759321]; tacrolimus hydrate [PMID 1371491, 1701765, 1705513, 8986461, 11407316, 16055081 and 2 more]; tert-butanol [PMID 18423386]; titanium dioxide [PMID 19695317]; trichloroacetic acid [PMID 26343699]; trichloroethene [PMID 26343699]; triethanolamine [PMID 29594315]; urethane [PMID 18082304]; warfarin [PMID 29594315]; zidovudine [PMID 23962110]; zinc sulfate [PMID 16055081, 21333516]; zoledronic acid [PMID 19400555].
IL2 is in a complex with NFKB1.